Pathway figure: Insulin signaling pathway
Paper: Glycemic Derangements With Capivasertib—From Hyperglycemia to Diabetic Ketoacidosis: A Report of 3 Cases. Sophie Nicolich-Henkin, et al. JCEM Case Rep. 2025 Oct;3(10). PMC12395548, F5
Automatic matches of the figure's words to Homo sapiens gene names (unchecked): SLC2A4, IRS1, PIK3CA, PIK3CB, PIK3CD, PIK3CG, PIK3R3, PIK3R4, PIK3R5, PIK3R6, PIK3R1, PIK3R2, GNAS, GNAL, GSK3A, GSK3B, AKT1, AKT2, AKT3

Caption: The insulin signaling pathway. Insulin binds to the insulin receptor, which has tyrosine-kinase activity and mediates the metabolic functions of insulin. Binding of insulin stimulates the association of the receptor with downstream mediators, including insulin receptor substrate-1 and PI3K. PI3K activates AKT, which works on downstream effector molecules to allow for the downstream effects of insulin. These effects include inhibition of glycogen synthase kinase-3 GSK-3, which removes inhibition from GS, allowing for glycogen synthesis, and translocation of glucose transporter type 4 to the plasma membrane, allowing for glucose transport into cells. An AKT inhibitor, such as capivasertib, blocks the actions of AKT after activation by insulin through the insulin receptor, so despite high levels of insulin and insulin receptor activation, downstream effects are unable to be performed
